alizarin biosynthesis (MetaCyc pathway; reactions matched in BKMS-react)

-  (EC 2.5.1): prenyl diphosphate + 1,4-dihydroxy-2-naphthoate = alizarin + diphosphate
   note: The reaction is unbalanced. Its is a hypothetical reaction. Multiple steps may be involved.; natural substrates
   ids: MetaCyc RXN-9105
Gene names in square brackets are Swiss-Prot proteins with that EC number.